SynGO synapse annotation of Vps35
Organism: Mus musculus
Type: Gene Ontology causal activity model
Rationale: Fig.S2: "VPS35 interaction with GluA1 and GluA2" - "To understand how VPS35 regulates AMPAR trafficking, we asked whether AMPARs (GluA1 and GluA2) interact with VPS35 and are cargos of retromer. Indeed, both GFP-GluA1 and GFP-GluA2 were co-localized with endogenous VPS35 in hippocampal neurons, particularly in the shaft of dendrites (Additional file 2: Figure S2A-S2B). GFP-GluA1 was also detected in the Flag-tagged VPS35 immunoprecipitated complex in HEK293 cells (Additional file 2: Figure S2C). These results support the view for AMPAR (e.g., GluA1) as a cargo of VPS35/retromer." Fig.4: VPS35 is present in synaptosomes and in PSD preparations. The authors remark that VPS35 is concentrated in shaft of dendrites, this supports the postsynaptic localization suggested by fractionation experiments.. Experimental description: From M&M section: "The glutamate receptor subunits GluA1 and GluA2's levels were decreased in both synaptosomal and PSD fractions from 3-months old VPS35+/m mouse brains." - "Mouse hippocampi and cortices were homogenized on ice in cold sucrose buffer"

Annotated activities:
1. activity of Vps35 [PMID 26521016]
   occurs in: postsynapse (part of glutamatergic synapse (part of cerebral cortex)) [PMID 26521016]

2. activity of Vps35 [PMID 26521016]
   occurs in: postsynapse (part of glutamatergic synapse (part of brain)) [PMID 26521016]

Gene products: Vps35